Organism: Ruegeria sp. (strain TM1040) (Silicibacter sp.)

Sub-pathway: AMP from IMP
Step 1 of 2: Adenylosuccinate synthetase, gene purA (TM1040_1969), UniProt Q1GF65, EC 6.3.4.4
  IMP + L-aspartate + GTP = N(6)-(1,2-dicarboxyethyl)-AMP + GDP + phosphate + 2 H(+) [RHEA:15753]
  Cofactors: Mg(2+)
  Location: Cytoplasm
  Evidence for the pathway: by sequence model

Pathway: AMP biosynthesis via de novo pathway (purine metabolism) in Ruegeria sp. (strain TM1040) (Silicibacter sp.).
